Pyruvate fermentation in Streptococcus mutans serotype c (strain ATCC 700610 / UA159)

Class: Fermentation

Sub-pathway: formate from pyruvate
Step 1 of 1: Formate acetyltransferase, gene pfl (SMU_402), UniProt Q59934, EC 2.3.1.54
  formate + acetyl-CoA = pyruvate + CoA [RHEA:11844]
  Location: Cytoplasm
